inositol polyphosphate 5-phosphatase INPP5B/F
KEGG ortholog K01099
Symbol: INPP5B_F
EC: 3.1.3.36

Reactions catalysed
- 1-Phosphatidyl-D-myo-inositol 4,5-bisphosphate + H2O <=> 1-Phosphatidyl-1D-myo-inositol 4-phosphate + Orthophosphate (R04404)
- Phosphatidylinositol-3,4,5-trisphosphate + H2O <=> 1-Phosphatidyl-1D-myo-inositol 3,4-bisphosphate + Orthophosphate (R09827)

Pathways
- Inositol phosphate metabolism (map00562)
- Metabolic pathways (map01100)
- Phosphatidylinositol signaling system (map04070)

Diseases
- Lowe syndrome (H00692)
- Dent disease (H00694)

Functional classification
- KEGG Orthology (KO) > Brite Hierarchies > Protein families: genetic information processing > Membrane trafficking
- Enzymes > 3. Hydrolases > 3.1  Acting on ester bonds > 3.1.3  Phosphoric-monoester hydrolases > 3.1.3.36  phosphoinositide 5-phosphatase
- Membrane trafficking > Exocytosis > Small GTPases and associated proteins > Rab associated proteins
- Membrane trafficking > Endocytosis > Clathrin-mediated endocytosis > Inositol 5-phosphatases
- Membrane trafficking > Endocytosis > Rab GTPases and associated proteins > Rab associated proteins
- Membrane trafficking > Protein recycling > Rab GTPases and associated proteins > Other Rab GTPase associated proteins
- Membrane trafficking > Endosome - Golgi transport > Rab GTPases and associated proteins > Rab associated proteins

Genes in model organisms
- Homo sapiens (human): INPP5B, OCRL, INPP5E, SYNJ1, SYNJ2
- Mus musculus (house mouse): Inpp5b, Ocrl
- Drosophila melanogaster (fruit fly): Ocrl
- Caenorhabditis elegans (nematode): ocrl-1
- Rattus norvegicus (rat): Ocrl, Inpp5b
- Danio rerio (zebrafish): inpp5b, ocrl

Cross-references
- GO: 0004439

References
- Williams C et al. Targeting of the type II inositol polyphosphate 5-phosphatase INPP5B to the early secretory pathway. J Cell Sci 120:3941-51 (2007) doi:10.1242/jcs.014423
- van Rahden VA et al. The 5-phosphatase OCRL mediates retrograde transport of the mannose 6-phosphate receptor by regulating a Rac1-cofilin signalling module. Hum Mol Genet 21:5019-38 (2012) doi:10.1093/hmg/dds343
